Milademetan tosylate (USAN)
KEGG drug D12622

## Properties
* Formula: C30H34Cl2FN5O4. C7H8O3S
* Exact mass: 789.2166
* Mol weight: 790.73

## Efficacy
* Antineoplastic, MDM2 inhibitor

## Targets
* MDM2

## Pathways of the targets
* p53 signaling pathway (hsa04115)
* Ubiquitin mediated proteolysis (hsa04120)

## Classification
* Target-based classification of drugs > Enzymes > Transferases (EC2) > E3 ubiquitin-protein ligase > MDM2

## Comment
* Chemical structure group: DG03270

## Cross-references
* CAS: 1398569-75-9
* PubChem: 497621035
